Regulon: HcpR regulon
Organism: Thermotoga lettingae TMO
Source: RegPrecise 3
Regulator type: Transcription factor
Regulation mode: activator
Size: 2 genes in 2 operons
Method: comparative genomics reconstruction; positions are relative to the first gene's start codon
Biological process: Nitrosative stress response
Effector: Nitric oxide
Regulator family: CRP
Regulator locus tag: Tlet_1357
Regulog: HcpR - Thermotogales

Regulated operons:
- hcpR. Site: GCGGTAACATATGATACAGA at -20 (score 5.6). Genes: hcpR (Tlet_1357): Transcriptional regulator HcpR, Crp/Fnr family.
- hcp. Site: TTCGTAACAAAAGTTACTGT at -79 (score 5.7). Genes: hcp (Tlet_0222): Hydroxylamine reductase (EC 1.7.-.-).
